ZNF22: pathway-derived functional interactions
Reactome functional interaction network. Organism: Homo sapiens.

- ZNF22 is acted on by [expression control] E2F6.